AFT-II
Type: peptide

Targets:
1. Nav1.1 [SCN1A] (gating inhibitor, slows inactivation; pEC50 6.4; human; Inhibitor of fast activation; PMID 15169781)
2. Nav1.2 [SCN2A] (gating inhibitor, slows inactivation; pEC50 5.7; human; Inhibitor of fast activation; PMID 15169781)
3. Nav1.3 [SCN3A] (gating inhibitor, slows inactivation; pEC50 6.3; human; PMID 15169781)
4. Nav1.4 [SCN4A] (gating inhibitor, slows inactivation; pEC50 7.5; human; PMID 15169781)
5. Nav1.5 [SCN5A] (gating inhibitor, slows inactivation; pEC50 7.2; human; Inhibitor of fast activation; PMID 15169781)
6. Nav1.6 [SCN8A] (gating inhibitor, slows inactivation; pEC50 6.5; human; PMID 15169781)